Organism: Homo sapiens

Complexes listed under this subunit:
HT_DM_Cluster527: [this subunit], RORA, RORC, RORB [Compleat; PMID 22036573]
[this subunit] x4 [PDB; PDB:9fkc, PDB:6xui, PDB:9fkf, PDB:1jlh, PDB:9fhf, PDB:6xuh, PDB:9fcw, PDB:1jiq]

Subunit: GPI